MNXR159021: Beta-ketoacyl CoA thiolase (10:1 3-oxo-(7Z))

Reaction: 3-oxo-(7Z)-decenoyl-CoA (MNXM1091865) + CoA (MNXM727276) = (5Z)-octenoyl-CoA (MNXM1093467) + acetyl-CoA (MNXM1104266)
Not balanced or not checked.

The same reaction in each source database:
- BiGG KAT101_3OXO7Z_m (Beta-ketoacyl CoA thiolase (10:1 3-oxo-(7Z))): Acetyl-CoA + (5Z)-octenoyl-CoA = Coenzyme A + 3-oxo-(7Z)-decenoyl-CoA
- BiGG KAT101_3OXO7Z_x (Beta-ketoacyl CoA thiolase (10:1 3-oxo-(7Z))): Acetyl-CoA + (5Z)-octenoyl-CoA = Coenzyme A + 3-oxo-(7Z)-decenoyl-CoA
